Text mining of the figure suggests these Caenorhabditis elegans genes: spv-1, cdc-42, rho-1, plc-1, itr-1, let-502, mlck-1, mel-11

Caption: SPV-1 regulates spermathecal contractility via calcium and Rho-ROCK signaling. (A) Summary table of findings. SPV-1 regulates both the Rho-ROCK and calcium signaling pathways, which together are required for activation of myosin and tissue contractility. Increasing RHO-1 activity leads to faster transits (decreased dwell times) similar to decreased SPV-1, but does not alter calcium signaling. Increasing active CDC-42 does not alter dwell times but does alter calcium signaling similar to decreased SPV-1. Increasing SPV-1 increases dwell times, often resulting in transit failures and embryo trapping, and decreases calcium signaling activity and magnitude. Decreasing CDC-42 using RNAi does not alter dwell time or calcium signaling. (B) Proposed model of the network regulating actomyosin contractility in the spermatheca. Gray lines along the outside display previously known interactions. Orange lines display interactions investigated in this study. Solid lines indicate direct interactions, dotted lines indicate resultant interactions with known intermediates not shown, and dashed lines indicate unknown intermediates. SPV-1, CDC-42, and/or an unknown effector symbolized by the question mark could interact with any of the upstream members of the calcium signaling pathway; those arrows were omitted for clarity.
Paper: The RhoGAP SPV-1 regulates calcium signaling to control the contractility of the Caenorhabditis elegans spermatheca during embryo transits. Jeff Bouffard, et al. Mol Biol Cell. 2019 Mar 21;30(7):907-922. PMC6589790, F9
Pathway figure: SPV-1 regulates spermathecal contractility via calcium and Rho-ROCK signaling
